TRG-CCC6-1 (Homo sapiens): relations recorded in Comparative Toxicogenomics Database

TRG-CCC6-1 is affected by sulforaphane [PMID 26833863].